Ligand: Galp
Organism: Mus musculus
Protein name: Galanin-like peptide

Receptors in cell-cell communication lists:
- Galr1 (Galanin receptor type 1): listed by Baccin 2020, Cain 2020, CellChatDB v2, CellTalkDB, ConnectomeDB2025, LIANA mouse consensus, NicheNet v1, OmniPath ligrecextra, Skelly 2018; GALANIN signalling; secreted signaling; inferred from the human pair; stimulation; secreted ligand; curators' verdict: not expressed; PMID 23233848, 10689365, 15944009
- Galr2 (Galanin receptor type 2): listed by Baccin 2020, Cain 2020, CellChatDB v2, CellTalkDB, ConnectomeDB2025, LIANA mouse consensus, NicheNet v1, OmniPath ligrecextra, Skelly 2018; GALANIN signalling; secreted signaling; inferred from the human pair; stimulation; secreted ligand; curators' verdict: not expressed; PMID 23233848, 17604107, 15944009, 9832121, 20880399, 10601261
- Galr3 (Galanin receptor type 3): listed by Baccin 2020, CellChatDB v2, ConnectomeDB2025, LIANA mouse consensus, NicheNet v1, OmniPath ligrecextra; GALANIN signalling; secreted signaling; inferred from the human pair; stimulation; secreted ligand; curators' verdict: not expressed; PMID 23233848, 15944009, 9832121